CPLX3: innate immunity interactions
Curated in InnateDB. Organism: Homo sapiens.

- APP physically associates with CPLX3 (physical association). protein array, PMID 21832049